Pathway figure: Antagonistic Activity of Oroxylin A against Fusarium graminearum and Its Inhibitory Effect on Zearalenone Production
Paper: Antagonistic Activity of Oroxylin A against Fusarium graminearum and Its Inhibitory Effect on Zearalenone Production. Luli Zhou, et al. Toxins (Basel). 2023 Sep;15(9):535. PMC10535041, F5
Text mining of the figure suggests these Homo sapiens genes: FH, G6PD, PGLS, PGD, RPIA, ACO2

Caption: Common pathway analysis generated by MetaboAnalyst 5.0, based on differential metabolites from both T0 vs. T1 and T0 vs. T2. (A) TCA cycle; (B) pentose phosphate and purine metabolism pathways. For details in figures, refer to the SGD (http://pathway.yeastgenome.org/, assessed on 6 April 2023) and KEGG (http://www.genome.jp/kegg/, assessed on 6 April 2023) databases. Abbreviations: ACO2: aconitase; ADMI: adenosine 5-monophosphate deaminase; AMP: adenosine monophosphate; APTI: adenine phosphoribosyltransferase; CS: citrate synthase; FH: fumarate hydratase; G6PD: glucose-6-phosphate dehydrogenase; IDH: isocitrate dehydrogenase; IMP: inosine monophosphate; KGD: 2-ketoglutarate–dehydrogenase complex; LSC: succinyl-CoA ligase; MDH: malate dehydrogenase; PGD: 6-phosphogluconate dehydrogenase; PGLS: 6-phosphogluconolactonase; PRPP: 5-phospho-alpha-D-ribose 1-diphosphate; PRPS: ribose-phosphate pyrophosphokinase; RPLA: ribose 5-phosphate isomerase A; SDH: succinate dehydrogenase. All data are expressed as the mean ± SEM. Significance: * p < 0.05 and ** p < 0.01. Red color in figure means the differential metabolites.
